Butaclamol
Aedes aegypti, Comparative Toxicogenomics Database, MeSH D002069

Interactions in context:
- Butaclamol inhibits the reaction [Dopamine results in increased activity of DOP1R2 protein] (PMID 22292096)
- Butaclamol inhibits the reaction [[Dopamine results in increased activity of DOP1R2 protein] which results in increased abundance of Cyclic AMP] (PMID 22292096)
